# APEX1
Organism: Homo sapiens

Complexes listed under this subunit:
- APEX1 x2 [PDB; PDB:5dfi, PDB:1de8, PDB:6w3l, PDB:6w3n, PDB:9dp1, PDB:6p94, PDB:7lph, PDB:5wn0]